Relations of Homo sapiens LAMTOR4 in PhosphoSitePlus, through Pathway Commons

LAMTOR4 has its phosphorylation controlled by PRKACA [PMID 31314152].